phenoxy radical VI (cpd23202) in ModelSEED biochemistry

formula C15H11O6, charge -1, mass 287.0; SMILES [O-]c1c(C(OO)c2ccc(O)cc2)oc2cc(O)ccc12; InChIKey AUZAMJKZUUAVMB-UHFFFAOYSA-M

Synonyms: 2-[hydroperoxy(4-hydroxyphenyl)methyl]-6-hydroxy-1-benzofuran-3-one; 4',6-dihydroxy-2-(alpha-hydroperoxy-benzyl)coumaranone

MetaCyc CPD-12032

Formed in:
- 2 H2O2 + Isoliquiritigenin => 2 H2O + H+ + phenoxy radical VI (rxn21388, EC 1.11.2.-)
- H2O2 + 2 H+ + phenoxy radical VII => H2O + phenoxy radical VI (rxn21389, EC 1.11.2.-)
- H2O2 + phenoxy radical VIII => H2O + H+ + phenoxy radical VI (rxn21390, EC 1.11.2.-)
Consumed in:
- phenoxy radical VI + Donor-H2 <=> H2O + Acceptor + phenoxy radical VIII (rxn42780)
- phenoxy radical VI => H2O + phenoxy radical VII (rxn48201)